Organisms with evidence: Arabidopsis thaliana, Citrus x paradisi, Allium cepa, Rosa hybrid cultivar
Source: MetaCyc

Steps:
1. UDP-α-D-glucose + quercetin => UDP + quercetin-3-glucoside + H+ (EC 2.4.1.91)
   enzyme: quercetin UDP-glucosyltransferase [Arabidopsis thaliana], encoded by UGT71B1 (At3g21750)
   enzyme: quercetin 3-O-glucosyltransferase, gene not recorded (protein flavonol 3-O-glucosyltransferase); inhibited by UDP (allosteric)
   enzyme: quercetin 3-O-glucosyltransferase [Citrus x paradisi], encoded by F3OGT (C5MR71); inhibited by diethylpyrocarbonate, tetranitromethane, diacetyl, UDP (allosteric), Fe2+, 2,4-dinitrobenzenesulfonyl chloride, Zn2+, N-bromosuccinimide, Cu2+, 1-fluoro-2,4-dinitrobenzene, 5,5'-dithio-bis-2-nitrobenzoate
   enzyme: UDP-glucose:quercetin 3-O-glucosyltransferase, gene not recorded (protein flavonol 3-O-glucosyltransferase)
   enzyme: quercetin 3-O-glucosyltransferase, gene not recorded (protein flavonoid 3-O-glucosyltransferase)
   enzyme: quercetin-3-O-glucosyltransferase, gene not recorded
   enzyme: quercetin-3-O-glucosyltransferase [Allium cepa], encoded by UGT73G1 (Q7XJ50)
   enzyme: quercetin 3-O-glucosyltransferase [Rosa hybrid cultivar], encoded by UF3GT2 (A8CDW8)
   enzyme: flavonol 3-O-glucosyltransferase, gene not recorded
   enzyme: UDP-glucose:quercetin 3-O-glucosyltransferase [Arabidopsis thaliana], encoded by AT4g01070, UGT73B2 (UGT73B2)
2. quercetin-3-glucoside + (E)-4-coumaroyl-CoA + H+ => quercetin 3-O-(6"-O-p-coumaroyl)-glucoside + coenzyme A (EC 2.3.1.-)
   enzyme: quercetin 3-O-glucoside 6"-O-coumaroyltransferase, gene not recorded (protein flavonol 3-O-glucoside 6"-O-acyltransferase)
3. quercetin 3-O-(6"-O-p-coumaroyl)-glucoside + (E)-4-coumaroyl-CoA => quercetin 3-O-(3',6"-O-di-p-coumaroyl)-glucoside + coenzyme A (EC 2.3.1.-)
   enzyme: quercetin 3-O-(6"-O-p-coumaroyl)-glucoside 3"-coumaroyltransferase, gene not recorded (protein flavonol 3-O-glucoside 3"-O-coumaroyltransferase)
4. quercetin-3-glucoside + feruloyl-CoA + H+ => quercetin 3-O-(6"-O-feruloyl)-glucoside + coenzyme A (EC 2.3.1.-)
   enzyme: quercetin 3-O-glucoside 6"-O-feruloyltransferase, gene not recorded (protein flavonol 3-O-glucoside 6"-O-acyltransferase)
   follows step 1
5. quercetin 3-O-(6"-O-feruloyl)-glucoside + (E)-4-coumaroyl-CoA => quercetin 3-O-(3"-O-p-coumaroyl, 6"-O-feruloyl)-glucoside + coenzyme A (EC 2.3.1.-)
   enzyme: quercetin 3-O-(6"-O-feruloyl)-glucoside 3"-coumaroyltransferase, gene not recorded (protein flavonol 3-O-glucoside 3"-O-coumaroyltransferase)
6. quercetin-3-glucoside + (E)-4-coumaroyl-CoA + H+ => quercetin 3-O-(4"-O-p-coumaroyl)-glucoside + coenzyme A (EC 2.3.1.-)
   enzyme: quercetin 3-O-glucoside 4"-O-coumaroyltransferase, gene not recorded (protein flavonol 3-O-glucoside 4"-O-coumaroyltransferase)
   follows step 1
7. quercetin-3-glucoside + (E)-4-coumaroyl-CoA + H+ => quercetin 3-O-(3'-O-p-coumaroyl)-glucoside + coenzyme A (EC 2.3.1.-)
   enzyme: quercetin 3-O-glucoside 3"-O-coumaroyltransferase, gene not recorded (protein flavonol 3-O-glucoside 3"-O-coumaroyltransferase)
   follows step 1

Genes (6): UGT71B1, F3OGT, UGT73G1, UF3GT2, AT4g01070, UGT73B2

The pathway described above is: flavonol acylglucoside biosynthesis III - quercetin derivatives

Identifier: PWY-7172
Pathway class: Flavonol Biosynthesis
Linked pathways: quercetin -> flavonol biosynthesis
Expected taxonomic range: Spermatophyta
Expected taxonomic range: Spermatophyta
